7 reactions in ModelSEED biochemistry, ordered through shared intermediates.

1. unnamed reaction (rxn46560): H+ + 2,6-dihydroxybenzoate => CO2 + Resorcin. EC 4.1.1.103
2. R307-RXN.c (rxn20708): NADH + O2 + H+ + Resorcin => H2O + NAD + Hydroxyquinol. EC 1.14.13.-, 1.14.13.220
3. Benzene-1,2,4-triol:oxygen 1,2-oxidoreductase (decyclizing) (rxn02745): O2 + Hydroxyquinol => 2 H+ + Maleylacetate. EC 1.13.11.37
4. 3-oxoadipate:NAD+ oxidoreductase (rxn02141): NADH + H+ + Maleylacetate => NAD + 3-Oxoadipate. EC 1.3.1.32; dG'0 -15.5 +/- 0.4 kcal/mol (eQuilibrator)
5. maleylacetate reductase (rxn20159): 3-Oxoadipate + NAD-P-OR-NOP <=> H+ + Maleylacetate + NADH-P-OR-NOP. EC 1.3.1.32
6. 3-oxoadipate:NADP+ oxidoreductase (rxn02142): NADPH + H+ + Maleylacetate => NADP + 3-Oxoadipate. EC 1.3.1.32; dG'0 -15.5 +/- 0.4 kcal/mol (eQuilibrator)
7. unnamed reaction (rxn42158): O2 + FADH2 + Resorcin => H2O + FAD + Hydroxyquinol. EC 1.14.14.27

These steps belong to the MetaCyc pathway γ-resorcylate degradation I.
Classes: Aromatic Compound Degradation; Degradation/Utilization/Assimilation
Contains: γ-resorcylate degradation II